MNXR117793: blood-group-substance endo-1,4-beta-galactosidase

Reaction: a B antigen (MNXM164448) + H2O (WATER) = alpha-D-galactosyl-(1->3)-[alpha-L-fucosyl(1->2)]-D-galactose (MNXM167775) + an alcohol (MNXM730846)
Not balanced or not checked.
Compounds:
- a B antigen (MNXM164448; metacycM:B-antigen), C18H31O15*, charge 0, SMILES [*]O[C@@H]1O[C@H](CO)[C@H](O)[C@H](O[C@H]2O[C@H](CO)[C@H](O)[C@H](O)[C@H]2O)[C@H]1O[C@H]1O[C@@H](C)[C@@H](O)[C@H](O)[C@@H]1O
- H2O (WATER; mnx:WATER), H2O, charge 0, SMILES [H]O[H]
- alpha-D-galactosyl-(1->3)-[alpha-L-fucosyl(1->2)]-D-galactose (MNXM167775; metacycM:CPD-19701), C18H32O15, charge 0, SMILES C[C@@H]1O[C@H](O[C@H]2C(O)O[C@H](CO)[C@H](O)[C@@H]2O[C@H]2O[C@H](CO)[C@H](O)[C@H](O)[C@H]2O)[C@@H](O)[C@@H](O)[C@@H]1O
- an alcohol (MNXM730846; metacycM:Alcohols), H4O*, charge 0, SMILES [H]O[*]([H])([H])[H]
EC numbers: 3.2.1.102 (blood-group-substance endo-1,4-beta-galactosidase)

The same reaction in each source database:
- MetaCyc RXN-12899: a B antigen + H2O => alpha-D-galactosyl-(1->3)-[alpha-L-fucosyl(1->2)]-D-galactose + an alcohol
